MIBiG BGC0001915: betaestacin I, betaestacin II

Organism: Phoma betae (NCBI taxon 1979465)
Biosynthetic class: terpene
Locus: LC274619.1
Annotation: completeness unknown, quality questionable, entry retired (Duplicate of BGC0001528).

Compounds
betaestacin I
betaestacin II

Genes, in cluster order
btcD (BBE36499.1; 339 aa, - strand): putative alpha-ketoglutarate-dependent dioxygenase. predicted role: biosynthetic, additional
btcC (BBE36500.1; 510 aa, - strand): putative cytochrome P450. predicted role: biosynthetic, additional
btcB (BBE36501.1; 528 aa, - strand): putative cytochrome P450. predicted role: biosynthetic, additional
btcA (BBE36502.1; 725 aa, + strand): putative bifunctional terpene synthase. predicted role: biosynthetic, additional

References: PMID 29185768, doi:10.1016/j.tetlet.2018.02.022

See also: BGC0001528